# Kcnj3 (potassium inwardly-rectifying channel, subfamily J, member 3)

Organism: Rattus norvegicus
Source: PhosphoSitePlus regulatory sites

Modified sites with a known effect (6):
- Y12 phosphorylation: RRKFGDDyQVVTTSS | function: activity, inhibited | PMID 10833508
- Y67 phosphorylation: LGSETSRyLSDLFTT | domain IRK | function: activity, inhibited | PMID 10833508
- S185 phosphorylation: GCMFIKMsQPKKRAE | domain IRK | function: activity, inhibited | note: inhibition of channel open-state probability | PMID 14732702
- S385 phosphorylation: NSKERHNsVECLDGL | function: activity, induced | PMID 19765080
- S401 phosphorylation: DISTKLPsKLQKITG | function: activity, induced | PMID 19765080
- T407 phosphorylation: PSKLQKItGREDFPK | function: activity, induced | PMID 19765080

Protein type: Channel, potassium; Membrane protein, integral; Membrane protein, multi-pass
UniProt: P63251
